MYD88: pathway-derived functional interactions
Reactome functional interaction network. Organism: Homo sapiens.

MYD88 acts on [activation, same complex, shared input] IRAK1, IRF7, NGF, NGFR, TRAF6.
MYD88 acts on [activation] AREG, BDNF, BTC, CD19, CD28, CD80, CD86, CHUK, EGF, EGFR, EPGN, ERBB2, ERBB3, ERBB4, EREG, ESR1, FGF1, FGF10, FGF16, FGF17, FGF18, FGF19, FGF2, FGF20, FGF22, FGF23, FGF3, FGF4, FGF5, FGF6, FGF7, FGF8, FGF9, FGFR1, FGFR2, FGFR3, FGFR4, FLT3, FLT3LG, FRS2, FYN, GAB1, GAB2, GRB2, HBEGF, HGF, ICOS, IKBKB, IKBKG, IRS1, IRS2, KIT, KITLG, KL, KLB, LCK, MAP3K1, MAP3K7, MAP4K4, MET, NFKB1, NFKB2, NRG1, NRG2, NRG4, NTF3, NTF4, NTRK2, NTRK3, PDGFA, PDGFB, PDGFRA, PDGFRB, PIK3AP1, PIK3CA, PIK3CB, PIK3CD, PIK3CG, PIK3R1, PIK3R2, PIK3R5, PIK3R6, PTPN11, RAC1, RAC2, RELA, RHOG, RIPK2, SNAP23, SRC, STRN, TGFA, TRAT1, VAV1.
MYD88 acts on [catalysis, shared input] UBE2N, UBE2V1.
MYD88 is acted on by [expression control] SPI1.
MYD88 is functionally linked, without direction, to [predicted, same complex] TLR3.
MYD88 is functionally linked, without direction, to [same complex, shared input] BGN, BTK, CD14, CD36, DHX36, DHX9, EHHADH, FGA, FGB, FGG, HMGB1, HSPD1, IL1A, IRAK2, IRAK4, LY96, S100A1, S100A8, S100A9, TIRAP, TLR1, TLR10, TLR2, TLR4, TLR5, TLR6, TLR7, TLR9, TOLLIP.
MYD88 is functionally linked, without direction, to [same complex] EIF2AK2, IL1RL1, IL33.
MYD88 is inhibited by (-) [inhibition, same complex, shared input] IL1B, IL1R1, IL1RAP.
MYD88 is inhibited by (-) [inhibition] IL1RN, IRAK3, SIGIRR, SOCS1.